One subsystem of OptFlux repository model iVS941, a genome-scale metabolic model of Methanosarcina acetivorans C2A: 1 reaction and 1 gene.
The model file names no subsystems; reactions are grouped by the subsystem or pathway that their identifiers have in BiGG, VMH, KEGG or MetaCyc, so a group may be only a fragment of its pathway.

- o Hydroxylaminobenzoate ⇌ 3 Hydroxyanthranilate in the cytosol. malonyl CoA isoflavone 7 O beta D glucoside 6 O malonyltransferase, encoded by MA_RS07510 [MA1447].

Subsystem: Aminobenzoate degradation